TRNA modification in Citrobacter koseri (strain ATCC BAA-895 / CDC 4225-83 / SGSC4696)

Class: tRNA modification

Member: tRNA-cytidine(32) 2-sulfurtransferase, gene ttcA (CKO_01418), UniProt A8AGE0, EC 2.8.1.-
  cytidine(32) in tRNA + S-sulfanyl-L-cysteinyl-[cysteine desulfurase] + AH2 + ATP => 2-thiocytidine(32) in tRNA + L-cysteinyl-[cysteine desulfurase] + A + AMP + diphosphate + H(+) [RHEA:57048]
  Cofactors: Mg(2+), [4Fe-4S] cluster
  Location: Cytoplasm
  Evidence for the pathway: by sequence model
Member: Sulfur carrier protein TusA, gene tusA (CKO_04900), UniProt A8AR31
  Location: Cytoplasm
  Function: Sulfur carrier protein involved in sulfur trafficking in the cell. Part of a sulfur-relay system required for 2-thiolation during synthesis of 2-thiouridine of the modified wobble base 5-methylaminomethyl-2-thiouridine (mnm(5)s(2)U) in tRNA. Interacts with IscS and stimulates its cysteine desulfurase activity. Accepts an activated sulfur from IscS, which is then transferred to TusD, and thus determines the direction of sulfur flow from IscS to 2-thiouridine formation. Also appears to be involved in sulfur transfer for the biosynthesis of molybdopterin.
  Evidence for the pathway: by sequence model
